Regulation of neuromuscular junction development enabled by tecpr2 Drer
GO-CAM causal activity model. Organism: Danio rerio.

Activities:
1. activity of tecpr2 [mutant phenotype: PMID 41298403]
   is causally upstream of or within regulation of neuromuscular junction development [mutant phenotype: PMID 41298403]

Gene products: tecpr2